Identification of a fluorometabolite from Streptomyces sp. MA37: (2R3S4S)-5-fluoro-2,3,4-trihydroxypentanoic acid †Electronic supplementary information (ESI) available: The fdr gene cluster was deposited in EMBL Nucleotide Sequence Database under the accession no: LN612605. See DOI: 10.1039/c4sc03540b
Identification of a fluorometabolite from Streptomyces sp. MA37: (2R3S4S)-5-fluoro-2,3,4-trihydroxypentanoic acid †Electronic supplementary information (ESI) available: The fdr gene cluster was deposited in EMBL Nucleotide Sequence Database under the accession no: LN612605. See DOI: 10.1039/c4sc03540b . Long Ma, et al. Chem Sci. 2015 Feb 1;6(2):1414-1419. PMC5947533, S4

. The proposed fluorometabolite pathway toward the synthesis of 5-FHPA 10 from SAM 3 in Streptomyces sp. MA37. Bracket: 9, although synthesized, is an unstable intermediate in the aqueous solution and was not observed in the supernatant of the MA37 fermentation during the 19F NMR analysis.
